Relations of Homo sapiens SELENOO in HumanCyc, through Pathway Commons
Pathway Commons derived these pairs by rule from the database's reactions. Any PMIDs belong to those reactions, and may not test the pair.

SELENOO catalyses a step that follows the step catalysed by ACP1 [PMID 30270044]; CDC14A [PMID 30270044]; CDC14B [PMID 30270044]; CDC14C [PMID 30270044]; CDC25A [PMID 30270044]; CDC25B [PMID 30270044]; CDC25C [PMID 30270044]; CDKN3 [PMID 30270044]; CHP1 [PMID 30270044]; CTDNEP1 [PMID 30270044]; CTDP1 [PMID 30270044]; CTDSP1 [PMID 30270044]; CTDSP2 [PMID 30270044]; DNAJC6 [PMID 30270044]; DUSP1 [PMID 30270044]; DUSP10 [PMID 30270044]; DUSP12 [PMID 30270044]; DUSP13A [PMID 30270044]; DUSP13B [PMID 30270044]; DUSP14 [PMID 30270044]; DUSP15 [PMID 30270044]; DUSP16 [PMID 30270044]; DUSP18 [PMID 30270044]; DUSP19 [PMID 30270044]; DUSP2 [PMID 30270044].
SELENOO catalyses a step that follows the step catalysed by DUSP21 [PMID 30270044]; DUSP22 [PMID 30270044]; DUSP23 [PMID 30270044]; DUSP26 [PMID 30270044]; DUSP28 [PMID 30270044]; DUSP29 [PMID 30270044]; DUSP3 [PMID 30270044]; DUSP4 [PMID 30270044]; DUSP5 [PMID 30270044]; DUSP6 [PMID 30270044]; DUSP7 [PMID 30270044]; DUSP8 [PMID 30270044]; DUSP9 [PMID 30270044]; EPM2A [PMID 30270044]; EYA1 [PMID 30270044]; EYA2 [PMID 30270044]; EYA3 [PMID 30270044]; EYA4 [PMID 30270044]; ILKAP [PMID 30270044]; MTM1 [PMID 30270044]; MTMR3 [PMID 30270044]; MTMR4 [PMID 30270044]; OGA [PMID 11788610, 30270044]; PHLPP1 [PMID 30270044]; PHLPP2 [PMID 30270044].
SELENOO catalyses a step that follows the step catalysed by PPEF1 [PMID 30270044]; PPEF2 [PMID 30270044]; PPFIA3 [PMID 30270044]; PPM1A [PMID 30270044]; PPM1B [PMID 30270044]; PPM1D [PMID 30270044]; PPM1E [PMID 30270044]; PPM1F [PMID 30270044]; PPM1G [PMID 30270044]; PPM1H [PMID 30270044]; PPM1J [PMID 30270044]; PPM1K [PMID 30270044]; PPM1L [PMID 30270044]; PPM1M [PMID 30270044]; PPM1N [PMID 30270044]; PPP1CA [PMID 30270044]; PPP1CC [PMID 30270044]; PPP1R10 [PMID 30270044]; PPP1R1C [PMID 30270044]; PPP1R2C [PMID 30270044]; PPP1R2P1 [PMID 30270044]; PPP1R3B [PMID 30270044]; PPP1R3C [PMID 30270044]; PPP1R3D [PMID 30270044]; PPP1R7 [PMID 30270044].
SELENOO catalyses a step that follows the step catalysed by PPP2CA [PMID 30270044]; PPP2R1A [PMID 30270044]; PPP2R5C [PMID 30270044]; PPP3CA [PMID 30270044]; PPP3CB [PMID 30270044]; PPP3CC [PMID 30270044]; PPP3R2 [PMID 30270044]; PPP4C [PMID 30270044]; PPP4R1L [PMID 30270044]; PPP4R2 [PMID 30270044]; PPP5C [PMID 30270044]; PPP6C [PMID 30270044]; PPTC7 [PMID 30270044]; PTEN [PMID 9187108, 9256433, 30270044]; PTP4A1 [PMID 30270044]; PTP4A2 [PMID 30270044]; PTP4A3 [PMID 30270044]; PTPMT1 [PMID 30270044]; PTPN1 [PMID 30270044]; PTPN11 [PMID 30270044]; PTPN12 [PMID 30270044]; PTPN13 [PMID 30270044]; PTPN14 [PMID 30270044]; PTPN18 [PMID 30270044]; PTPN2 [PMID 30270044].
SELENOO catalyses a step that follows the step catalysed by PTPN20 [PMID 30270044]; PTPN21 [PMID 30270044]; PTPN22 [PMID 30270044]; PTPN23 [PMID 30270044]; PTPN3 [PMID 30270044]; PTPN4 [PMID 30270044]; PTPN5 [PMID 30270044]; PTPN6 [PMID 30270044]; PTPN7 [PMID 30270044]; PTPN9 [PMID 30270044]; PTPRA [PMID 30270044]; PTPRB [PMID 30270044]; PTPRC [PMID 30270044]; PTPRD [PMID 30270044]; PTPRE [PMID 30270044]; PTPRF [PMID 30270044]; PTPRG [PMID 30270044]; PTPRH [PMID 30270044]; PTPRJ [PMID 30270044]; PTPRK [PMID 30270044]; PTPRM [PMID 30270044]; PTPRN2 [PMID 30270044]; PTPRO [PMID 30270044]; PTPRQ [PMID 30270044]; PTPRR [PMID 30270044].
SELENOO catalyses a step that follows the step catalysed by PTPRS [PMID 30270044]; PTPRT [PMID 30270044]; PTPRU [PMID 30270044]; PTPRZ1 [PMID 30270044]; SSH1 [PMID 30270044]; SSH2 [PMID 30270044]; SSH3 [PMID 30270044]; SSU72 [PMID 30270044]; TPTE [PMID 30270044]; TPTE2 [PMID 30270044]; UBLCP1 [PMID 30270044]; UGT2A1 [PMID 30270044].
SELENOO controls production of O-adenyl-L-tyrosine(1-) residue [PMID 30270044].